Regulon: gltC regulon
Species: Bacillus subtilis subsp. subtilis str. 168
Database: Abasy Atlas
Regulator gene: BSU18460, transcriptional regulator (LysR family) (GltC-glutamate)

Activated targets (2):
- gltA (BSU18450), glutamate synthase [NADPH] large chain: weak evidence
- gltB (BSU18440), glutamate synthase (small subunit, NADP-dependent): weak evidence

Repressed targets (1):
- gltC (BSU18460), LysR family transcriptional regulator: weak evidence
